SVIL (supervillin)
Signalling relations curated in SPIKE. Organism: Homo sapiens.

- Upstream: ATM regulates (effect not stated) SVIL by phosphorylation [Matsuoka 2007, PMID 17525332]
- Interacts with: PPARG [PMID 11792840]; AR (IP) [PMID 11792840, 16713569]; LUC7L2 (IP) [PMID 16169070]; CFTR (Y2H) [PMID 17145710]; TGFB1I1 (IP) [PMID 16713569]